# PTK2 (protein tyrosine kinase 2)

Organism: Homo sapiens
Source: PhosphoSitePlus kinase-substrate dataset
Notation: residue and position, then seven residues on each side, with modifiable residues in lower case

Substrates (23):
- ACTN1 (actinin alpha 1): Y12 DsQQtNDyMQPEEDW (in vivo and in vitro)
- ARHGEF7 (Rho guanine nucleotide exchange factor 7): Y620 PAPLtPAyHTLPHPS (in vivo, mouse kinase)
- ATP2B4 (ATPase plasma membrane Ca2+ transporting 4): Y1176 LDGEVTPyANTNNNA (in vivo)
- BCAR1 (BCAR1 scaffold protein, Cas family member): Y165 PSPATDLyQVPPGPG (in vivo); Y410 GVVDsGVyAVPPPAE (in vivo)
- BECN1 (beclin 1): Y233 EAQyQREysEFkRQQ in APG6_N (in vivo)
- CDCP1 (CUB domain containing protein 1): Y734 KDNDsHVyAVIEDTM (in vivo)
- CLDN11 (claudin 11): Y191 AFGENRFyyTAGsss (in vivo); Y192 FGENRFyyTAGsssP (in vivo)
- CTNNB1 (catenin beta 1): Y142 AVVNLINyQDDAELA (in vivo)
- GIT1 (GIT ArfGAP 1): Y321 FLPVNPEySATRNQG (in vivo)
- GRB7 (growth factor receptor bound protein 7): Y338 AAFRLFKyGVQLyKN in PH (in vivo); Y188 FRKNFAKyELFKssP (in vivo)
- HDAC5 (histone deacetylase 5): Y642 PLQPLQVyQAPLSLA (in vivo and in vitro)
- ITGB7 (integrin subunit beta 7): Y753 YRLSVEIyDRREySR in Integrin_b_cyt (in vitro); Y758 EIyDRREySRFEkEQ in Integrin_b_cyt (in vitro)
- LAT (linker for activation of T cells): Y171 SMESIDDyVNVPESG in LAT (in vivo and in vitro)
- NANOG (Nanog homeobox): Y35 ICGPEENyPSLQMSS (in vivo and in vitro); Y174 QKASAPTyPSLYSSY (in vivo and in vitro)
- PIK3R2 (phosphoinositide-3-kinase regulatory subunit 2): Y464 sREyDQLyEEytRTS in PI3K_P85_iSH2 (in vivo and in vitro)
- PTK2 (protein tyrosine kinase 2): Y577 yMEDstyyKAsKGKL in PK_Tyr_Ser-Thr (in vivo); Y407 IIDEEDtytMPSTRD (in vitro); Y397 sVsEtDDyAEIIDEE (in vivo and in vitro); Y576 RyMEDstyyKAsKGK in PK_Tyr_Ser-Thr (in vivo and in vitro)
- PXN (paxillin): Y118 VGEEEHVysFPNkQk in Paxillin (in vivo)
- RAC1 (Rac family small GTPase 1): Y64 DTAGQEDyDRLRPLs in Ras (in vitro)
- RET (ret proto-oncogene): Y905 DVyEEDsyVKRsQGR in PK_Tyr_Ser-Thr (in vivo and in vitro)
- SH3GL1 (SH3 domain containing GRB2 like 1, endophilin A2): Y315 QPSCKALyDFEPEND in SH3_1 (in vivo and in vitro)
- SHC1 (SHC adaptor protein 1): Y317 ELFDDPSyVNVQNLD (in vitro, mouse kinase)
- TRIO (trio Rho guanine nucleotide exchange factor): Y2796 KDNFDsFySEVAELG in Pkinase (in vivo)
- YAP1 (Yes1 associated transcriptional regulator): S397 tyHSRDEstDsGLsM (in vivo, mouse kinase)
